CRTAM: innate immunity interactions
Curated in InnateDB. Organism: Homo sapiens.

- EGR1 interacts with CRTAM (physical association; CRTAM dna). chromatin immunoprecipitation assay, prostate cancer cell line, PMID 19032775
- NFKB1 physically interacts with CRTAM (physical interaction; CRTAM dna). electrophoretic mobility shift assay, fibroblast, kidney cell line, PMID 12947093